ZNF638: pathway-derived functional interactions
Reactome functional interaction network. Organism: Homo sapiens.

- ZNF638 acts on and is inhibited (-) by [activation, inhibition] NFKB1, NR2F2, RELA, TGFB1.
- ZNF638 is functionally linked, without direction, to [same reaction] ADIRF, CEBPA, CEBPB, CEBPD, EBF1, KLF5, SREBF1, SREBF2, ZNF467.